Decrease of egg production and cummulative fecundity leads to Decreased, Population size
Key event relationship 2389, AOP-Wiki
Upstream event: Decrease of egg production and cummulative fecundity
Downstream event: Decreased, Population size

Part of:
- Deposition of ionizing energy leads to population decline via impaired meiosis (AOP 396)